Type: protein
Organism: Homo sapiens

Curated causal relations that act on it:
- CSNK2A1 (Casein kinase II subunit alpha) up-regulates the activity of [this protein] by phosphorylation at Ser254 (ETKLDLIsKGEEPRA).
  Evidence (PMID 17520485; in vitro): These data suggest that inhibition of CK2-mediated phosphorylation at Ser254 had the same effect on transporter function as the actual loss of Ser254 in mENT1a, implying that this site is constitutively phosphorylated by CK2.
- PRKCD (Protein kinase C delta type) up-regulates the activity of [this protein] by phosphorylation at Ser281 (QPTNESHsIKAILKN).
  Evidence (PMID 25725289; Homo sapiens): Phosphorylation of hENT1 by PKC has effects on both the function and subcellular trafficking of hENT1

Regulated entity: SLC29A1
Identifier: Q99808
Protein name: Equilibrative nucleoside transporter 1